Pathway figure: Pathways for HJ Resolution(A) Resolvases RuvC and GEN1 digest HJs to generate linear products with single nicks (carets)
Paper: Linking the enzymes that unlink DNA. Steven J. Brill. Mol Cell. ;52(2):159-160. PMC4126409, F1
Possible Homo sapiens genes, matched automatically to the figure's text: GEN1, MUS81, SLX4, EME1

Caption: Pathways for HJ Resolution(A) Resolvases RuvC and GEN1 digest HJs to generate linear products with single nicks (carets). SLX1-SLX4 nuclease nicks HJs that can be used by MUS81-EME to generate linear products containing a flap or gap. Colored dots represent 5′-ends and dotted arrows represent nuclease cuts.(B) The BTR pathway for dHJ dissolution generates NCOs exclusively. Arrowheads represent BLM helicase.(C) In the absence of BTR, two pathways can act on dHJs or sHJs in mammalian cells. Epistasis analysis places SLX1-SLX4 and MUS81-EME1 in one pathway, while GEN1 defines the second. The action of these nucleases can lead to CO or NCO outcomes depending on the direction of cleavage which is assumed to be random.(D) Coordinated repair of ICLs by SLX4-bound nucleases. DNA replication produces a MUS81-dependent DSB which is postulated to occur on the leading strand template. This is followed by unhooking of the ICL by various candidate proteins including XPF, SLX1, mismatch repair and Fanconi Anemia proteins (not shown) and filling-in by translesion DNA synthesis (TLS). Finally, replication restart via break-induced replication creates a nHJ that can be cleaved by MUS81 using the vertical cleavage site to produce an SCE. Alternatively, branch migration of the nHJ produces an intact HJ that could be cleaved by MUS81 and SLX1 to produce an SCE or a NCO (not shown).
